allocholoyl-CoA (cpd37740) in ModelSEED biochemistry

formula C45H70N7O20P3S, charge -4; SMILES C[C@H](CCC(=O)SCCNC(=O)CCNC(=O)[C@H](O)C(C)(C)COP(=O)([O-])OP(=O)([O-])OC[C@H]1O[C@@H](n2cnc3c(N)ncnc32)[C@H](O)[C@@H]1OP(=O)([O-])[O-])[C@H]1CC[C@H]2[C@@H]3[C@H](O)C[C@H]4C[C@H](O)CC[C@]4(C)[C@H]3C[C@H](O)[C@]12C; InChIKey ZKWNOTQHFKYUNU-JGGGILNFSA-J

Synonyms: 3'-phosphonatoadenosine 5'-{3-[(3R)-3-hydroxy-2,2-dimethyl-4-oxo-4-{[3-oxo-3-({2-[(3alpha,7alpha,12alpha-trihydroxy-5alpha-cholan-24-oyl)sulfanyl]ethyl}amino)propyl]amino}butyl] diphosphate}

ChEBI 137663

Formed in:
- Deoxycholoyl-CoA + Allocholate <=> Deoxycholate + allocholoyl-CoA (rxn53561)
- Allocholate + lithocholoyl-CoA <=> Lithocholate + allocholoyl-CoA (rxn53562)
- Allocholate + allodeoxycholoyl-CoA <=> Allodeoxycholate + allocholoyl-CoA (rxn53563)